Richards2016 - Genome-scale metabolic reconstruction of Methanococcus maripaludis (iMR539) (BioModels BIOMD0000001099): Glutathione: Biosynthesis and gamma-Glutamyl Cycle
Organism: Methanococcus maripaludis
1 reaction.

1. glutathione hydralase (periplasmic) (rxn00350[c0]), EC 2.3.2.2, 3.4.11.4
   H2O + GSH → L-Glutamate + Cys-Gly  (cytosol)